Left side:
- (4Z,15Z)-bilirubin IXalpha C12-beta-D-glucuronoside [(4Z,15Z)-bilirubin IXα C12-β-D-glucuronoside(2−)]: CHEBI:229705; formula C39H42N4O12, charge -2; SMILES C=CC1=C(C)/C(=C/c2[nH]c(Cc3[nH]c(/C=C4\NC(=O)C(C)=C4C=C)c(C)c3CCC(=O)[O-])c(CCC(=O)O[C@@H]3O[C@H](C(=O)[O-])[C@@H](O)[C@H](O)[C@H]3O)c2C)NC1=O
- UDP-alpha-D-glucuronate [UDP-α-D-glucuronate(3−)]: CHEBI:58052; formula C15H19N2O18P2, charge -3; SMILES O=C([O-])[C@H]1O[C@H](OP(=O)([O-])OP(=O)([O-])OC[C@H]2O[C@@H](n3ccc(=O)[nH]c3=O)[C@H](O)[C@@H]2O)[C@H](O)[C@@H](O)[C@@H]1O
Right side:
- (4Z,15Z)-bilirubin IXalpha C8,C12-beta-D-bisglucuronoside [(4Z,15Z)-bilirubin IXα C8,C12-β-D-bisglucuronoside(2−)]: CHEBI:229706; formula C45H50N4O18, charge -2; SMILES C=CC1=C(C)/C(=C/c2[nH]c(Cc3[nH]c(/C=C4\NC(=O)C(C)=C4C=C)c(C)c3CCC(=O)O[C@@H]3O[C@H](C(=O)[O-])[C@@H](O)[C@H](O)[C@H]3O)c(CCC(=O)O[C@@H]3O[C@H](C(=O)[O-])[C@@H](O)[C@H](O)[C@H]3O)c2C)NC1=O
- UDP [UDP(3−)]: CHEBI:58223; formula C9H11N2O12P2, charge -3; SMILES O=c1ccn([C@@H]2O[C@H](COP(=O)([O-])OP(=O)([O-])[O-])[C@@H](O)[C@H]2O)c(=O)[nH]1
Reaction SMILES (left to right): C=CC1=C(C)/C(=C/C2=C(C)C(CCC(=O)O[C@@H]3O[C@H](C(=O)[O-])[C@@H](O)[C@H](O)[C@H]3O)=C(CC3=C(CCC(=O)[O-])C(C)=C(/C=C4\NC(=O)C(C)=C4C=C)N3)N2)NC1=O.O=C1C=CN([C@@H]2O[C@H](COP(=O)([O-])OP(=O)([O-])O[C@H]3O[C@H](C(=O)[O-])[C@@H](O)[C@H](O)[C@H]3O)[C@@H](O)[C@H]2O)C(=O)N1>>C=CC1=C(C)/C(=C/C2=C(C)C(CCC(=O)O[C@@H]3O[C@H](C(=O)[O-])[C@@H](O)[C@H](O)[C@H]3O)=C(CC3=C(CCC(=O)O[C@@H]4O[C@H](C(=O)[O-])[C@@H](O)[C@H](O)[C@H]4O)C(C)=C(/C=C4\NC(=O)C(C)=C4C=C)N3)N2)NC1=O.O=C1C=CN([C@@H]2O[C@H](COP(=O)([O-])OP(=O)([O-])[O-])[C@@H](O)[C@H]2O)C(=O)N1
Status: approved, chemically balanced.

Enzymes curated in Swiss-Prot (3 proteins, 3 organisms):
- Homo sapiens (Human): UGT1A1, UDP-glucuronosyltransferase 1A1 (P22309; physiological direction left-to-right; experimental; PMID:24525562)
- Mus musculus (Mouse): Ugt1a1, UDP-glucuronosyltransferase 1A1 (Q63886; physiological direction left-to-right; by similarity)
- Rattus norvegicus (Rat): Ugt1a1, UDP-glucuronosyltransferase 1A1 (Q64550; physiological direction left-to-right; by similarity)

Literature: PMID:7945246, PMID:24525562, PMID:20668247, PMID:1898728

These participants make up RHEA:79075: (4Z,15Z)-bilirubin IXalpha C12-beta-D-glucuronoside + UDP-alpha-D-glucuronate = (4Z,15Z)-bilirubin IXalpha C8,C12-beta-D-bisglucuronoside + UDP
Gene Ontology function: GO:0015020 glucuronosyltransferase activity
Cross-references: MetaCyc RXN-19361
Specific form of: glucuronate acceptor + UDP-alpha-D-glucuronate = acceptor beta-D-glucuronoside + UDP + H(+) (RHEA:21032)
